acetate CoA-transferase

Organism: Escherichia coli K-12

Subunits:
Acetate CoA-transferase subunit alpha (atoD, UniProt P76458), EC 2.8.3.8. Involved in CoA-transferase activity. Acyl-CoA + acetate = a fatty acid anion + acetyl-CoA.
Acetate CoA-transferase subunit beta (atoA, UniProt P76459), EC 2.8.3.8. Involved in CoA-transferase activity. Acyl-CoA + acetate = a fatty acid anion + acetyl-CoA.

Reactions catalysed:
Acetoacetic acid + Acetyl-CoA => Acetic acid + Acetoacetyl-CoA